One subsystem of iEC1349_Crooks, a genome-scale metabolic model of Escherichia coli ATCC 8739: 54 reactions and 99 genes.
The model file names no subsystems; reactions are grouped by the subsystem or pathway that their identifiers have in BiGG, VMH, KEGG or MetaCyc, so a group may be only a fragment of its pathway.

- ADP [cytosol] + 4 H+ [periplasm] + Phosphate [cytosol] <=> ATP [cytosol] + H2O [cytosol] + 3 H+ [cytosol]. ATP synthase (four protons for one ATP) (periplasm) (EC 3.6.3.14), encoded by ((ECOLC_RS23000 and ECOLC_RS22995 and ECOLC_RS22990) and (atpC and ECOLC_RS23020 and ECOLC_RS23015 and ECOLC_RS23010 and ECOLC_RS23005) and ECOLC_RS22985) or ((ECOLC_RS23000 and ECOLC_RS22995 and ECOLC_RS22990) and (atpC and ECOLC_RS23020 and ECOLC_RS23015 and ECOLC_RS23010 and ECOLC_RS23005)). MetaNetX MNXR96136.
- Gamma-butyrobetainyl-CoA + L-Carnitine <=> L-Carnitinyl-CoA + Gamma-butyrobetaine in the cytosol. Gamma-butyrobetainyl-CoA: carnitine CoA transferase (EC 2.8.3.21), encoded by ECOLC_RS19410. Rhea 28420, 28418; KEGG R10644; MetaNetX MNXR96894.
- L-Carnitine + Crotonobetainyl-CoA <=> L-Carnitinyl-CoA + Crotonobetaine in the cytosol. Crotonobetainyl-CoA: carnitine CoA transferase (EC 2.8.3.21), encoded by ECOLC_RS19410. Rhea 28527, 28529; KEGG R10643; MetaNetX MNXR96899.
- L-Carnitinyl-CoA <=> D-carnitinyl-CoA in the cytosol. Carnitine-CoA racemase (EC 5.1.1), encoded by ECOLC_RS19420. Rhea 30541, 30542; MetaNetX MNXR96896.
- L-Carnitinyl-CoA <=> Crotonobetainyl-CoA + H2O in the cytosol. Carnityl-CoA dehydratse (EC 4.2.1.149), encoded by ECOLC_RS19420. Rhea 28339, 28341; KEGG R10675; MetaNetX MNXR96900.
- ATP + CoA + Crotonobetaine => ADP + Crotonobetainyl-CoA + Phosphate in the cytosol. Crotonobetaine-CoA Ligase, encoded by ECOLC_RS19415. Rhea 30081, 30079; MetaNetX MNXR96937.
- ATP + CoA + D-Carnitine => ADP + D-carnitinyl-CoA + Phosphate in the cytosol. D-Carnitine-CoA Ligase, encoded by ECOLC_RS19415. Rhea 30544, 30543; MetaNetX MNXR96901.
- ATP + CoA + L-Carnitine => ADP + L-Carnitinyl-CoA + Phosphate in the cytosol. Carnitine-CoA Ligase, encoded by ECOLC_RS19415. MetaNetX MNXR96895.
- 4 H+ [cytosol] + 0.5 O2 [cytosol] + Ubiquinol-8 [cytosol] => H2O [cytosol] + 4 H+ [periplasm] + Ubiquinone-8 [cytosol]. Cytochrome oxidase bo3 (ubiquinol-8: 4 protons) (periplasm), encoded by ECOLC_RS17220 and ECOLC_RS17215 and ECOLC_RS17210 and ECOLC_RS17205. MetaNetX MNXR97036.
- 2 H+ [cytosol] + 0.5 O2 [cytosol] + Ubiquinol-8 [cytosol] => H2O [cytosol] + 2 H+ [periplasm] + Ubiquinone-8 [cytosol]. Cytochrome oxidase bd (ubiquinol-8: 2 protons) (periplasm), encoded by (ECOLC_RS14060 and ECOLC_RS14055) or (ECOLC_RS15700 and ECOLC_RS15695). MetaNetX MNXR97031.
- Formate [periplasm] + 2 H+ [cytosol] + Ubiquinone-8 [cytosol] => CO2 [periplasm] + H+ [periplasm] + Ubiquinol-8 [cytosol]. Formate dehydrogenase (quinone-8) (periplasm), encoded by (ECOLC_RS22230 and ECOLC_RS22225 and FdoG) or (FdnG and ECOLC_RS11685 and ECOLC_RS11680). Rhea 29077, 29075; MetaNetX MNXR99478.
- Glycerol 3-phosphate + Ubiquinone-8 => Dihydroxyacetone phosphate + Ubiquinol-8 in the cytosol. Glycerol-3-phosphate dehydrogenase (ubiquinone-8), encoded by (ECOLC_RS07550 and ECOLC_RS07545 and ECOLC_RS07540) or ECOLC_RS01540. Rhea 28753, 28752; MetaNetX MNXR99880.
- D-Glucose [periplasm] + H2O [periplasm] + Ubiquinone-8 [cytosol] => D-Gluconate [periplasm] + H+ [periplasm] + Ubiquinol-8 [cytosol]. Glucose dehydrogenase (ubiquinone-8 as acceptor) (periplasm), encoded by ECOLC_RS18985 or ECOLC_RS15050. MetaNetX MNXR100177.
- Hydrogen [cytosol] + 2 H+ [cytosol] + Ubiquinone-8 [cytosol] => 2 H+ [periplasm] + Ubiquinol-8 [cytosol]. Hydrogenase (ubiquinone-8: 2 protons) (periplasm), encoded by (ECOLC_RS14105 and Deleted and ECOLC_RS14080) or (ECOLC_RS03720 and ECOLC_RS03715 and ECOLC_RS03710 and ECOLC_RS03705) or (ECOLC_RS05295 and ECOLC_RS05290 and hycE and hycD and ECOLC_RS05275 and ECOLC_RS05270). Rhea 29062, 29061; MetaNetX MNXR100753.
- L-Lactate + Ubiquinone-8 => Pyruvate + Ubiquinol-8 in the cytosol. L-Lactate dehydrogenase (ubiquinone) (EC 1.1.2.3), encoded by lldD or (ECOLC_RS17815 and ECOLC_RS17810 and ECOLC_RS17805). MetaNetX MNXR101273.
- H2O + Pyruvate + Ubiquinone-8 => Acetate + CO2 + Ubiquinol-8 in the cytosol. Pyruvate oxidase, encoded by ECOLC_RS14640. Rhea 29168, 29170; MetaNetX MNXR103067.
- D-Lactate + Ubiquinone-8 => Pyruvate + Ubiquinol-8 in the cytosol. D-lactate dehydrogenase, encoded by ECOLC_RS08110. Rhea 29081, 29080; MetaNetX MNXR101039.
- H+ + NADH + Ubiquinone-8 => NAD+ + Ubiquinol-8 in the cytosol. NADH dehydrogenase (ubiquinone-8 ), encoded by ECOLC_RS13375. Rhea 29109, 29107; MetaNetX MNXR101872.
- 4 H+ [cytosol] + NADH [cytosol] + Ubiquinone-8 [cytosol] => 3 H+ [periplasm] + NAD+ [cytosol] + Ubiquinol-8 [cytosol]. NADH dehydrogenase (ubiquinone-8 & 3 protons) (periplasm) (EC 1.6.5.3), encoded by ECOLC_RS07385 and ECOLC_RS07380 and ECOLC_RS07375 and ECOLC_RS07370 and ECOLC_RS07365 and ECOLC_RS07360 and ECOLC_RS07355 and ECOLC_RS07350 and ECOLC_RS07345 and ECOLC_RS07340 and ECOLC_RS07335 and ECOLC_RS07330 and ECOLC_RS07325. MetaNetX MNXR101864.
- H+ + NADPH + Ubiquinone-8 => NADP+ + Ubiquinol-8 in the cytosol. NADPH Quinone Reductase (Ubiquinone-8), encoded by ECOLC_RS03555. Rhea 29114, 29112; MetaNetX MNXR101891.
- NAD+ + NADPH => NADH + NADP+ in the cytosol. NAD transhydrogenase (EC 1.6.1.3, 1.6.1.2, 1.6.1.1), encoded by ECOLC_RS21840 or (ECOLC_RS10890 and ECOLC_RS10885). Rhea 11692, 11695; KEGG R00112; MetaNetX MNXR101898.
- ATP + Phosphate <=> ADP + Diphosphate in the cytosol. Polyphosphate kinase, encoded by ECOLC_RS06320.
- ATP + Diphosphate <=> ADP + Inorganic triphosphate in the cytosol. Polyphosphate kinase, encoded by ECOLC_RS06320.
- 2 H+ [cytosol] + Nitrate [cytosol] + Ubiquinol-8 [cytosol] => H2O [cytosol] + 2 H+ [periplasm] + Nitrite [cytosol] + Ubiquinone-8 [cytosol]. Nitrate reductase (Ubiquinol-8) (periplasm), encoded by (ECOLC_RS11735 and ECOLC_RS11730 and ECOLC_RS11725 and ECOLC_RS11720) or (ECOLC_RS12865 and ECOLC_RS12860 and ECOLC_RS12855 and ECOLC_RS12850). Rhea 29149, 29148; MetaNetX MNXR101986.
- 5 H+ + 3 NADH + Nitrite => 2 H2O + 3 NAD+ + Ammonium in the cytosol. Nitrite Reductase (NADH) (EC 1.7.1.4, 1.7.1.15), encoded by ECOLC_RS01840 and ECOLC_RS01835. Rhea 24629, 24628; KEGG R00787; MetaNetX MNXR102062.
- 2 O2 + Ubiquinol-8 => 2 H+ + 2 Superoxide anion + Ubiquinone-8 in the cytosol. Quinol monooxygenase (Ubiquinol-8), encoded by ECOLC_RS03550. Rhea 29176, 29178; MetaNetX MNXR103392.
- 2 H+ [periplasm] + NADH [cytosol] + NADP+ [cytosol] => 2 H+ [cytosol] + NAD+ [cytosol] + NADPH [cytosol]. NAD(P) transhydrogenase (periplasm) (EC 1.6.1.1), encoded by ECOLC_RS10890 and ECOLC_RS10885. MetaNetX MNXR104805.
- Ubiquinone-8 + Succinate => Fumarate + Ubiquinol-8 in the cytosol. Succinate dehydrogenase (irreversible), encoded by sdhC and ECOLC_RS15760 and ECOLC_RS15755 and sdhB. Rhea 29190, 29189; MetaNetX MNXR99641.
- H+ + NADPH + Oxidized thioredoxin => NADP+ + Reduced thioredoxin in the cytosol. Thioredoxin reductase (NADPH) (EC 1.8.1.9, 1.6.4.5), encoded by (ECOLC_RS22790 and ECOLC_RS14540) or (ECOLC_RS14540 and ECOLC_RS05880). KEGG R02016; MetaNetX MNXR104766.
- L-Lactate + Ubiquinone-8 => Pyruvate + Ubiquinol-8 in the cytosol. L-Lactate dehydrogenase (ubiquinone) (EC 1.1.2.3), encoded by lldD. MetaNetX MNXR101273.
- 2 H+ [cytosol] + Menaquinol 8 [cytosol] + 0.5 O2 [cytosol] => H2O [cytosol] + 2 H+ [periplasm] + Menaquinone 8 [cytosol]. Cytochrome oxidase bd (menaquinol-8: 2 protons) (periplasm), encoded by ECOLC_RS14060 and ECOLC_RS14055. MetaNetX MNXR97032.
- Formate [periplasm] + 2 H+ [cytosol] + Menaquinone 8 [cytosol] => CO2 [periplasm] + H+ [periplasm] + Menaquinol 8 [cytosol]. Formate Dehydrogenase (menaquinone-8) (periplasm), encoded by (FdnG and ECOLC_RS11685 and ECOLC_RS11680) or (ECOLC_RS22230 and ECOLC_RS22225 and FdoG). MetaNetX MNXR99480.
- Dimethyl sulfoxide + Menaquinol 8 => Dimethyl sulfide + H2O + Menaquinone 8 in the cytosol. Dimethyl sulfoxide reductase (Menaquinol 8), encoded by (ECOLC_RS10970 and ECOLC_RS10965 and ECOLC_RS10960 and ECOLC_RS10955) or (ECOLC_RS14510 and ECOLC_RS14505 and ECOLC_RS14500). Rhea 29206, 29203; MetaNetX MNXR97529.
- Glycerol 3-phosphate + Menaquinone 8 => Dihydroxyacetone phosphate + Menaquinol 8 in the cytosol. Glycerol-3-phosphate dehydrogenase (menaquinone-8), encoded by ECOLC_RS07550 and ECOLC_RS07545 and ECOLC_RS07540. Rhea 29223, 29226; MetaNetX MNXR99881.
- Dimethyl sulfoxide [periplasm] + Menaquinol 8 [cytosol] => Dimethyl sulfide [periplasm] + H2O [periplasm] + Menaquinone 8 [cytosol]. Dimethyl sulfoxide reductase (Menaquinol 8) (periplasm), encoded by ECOLC_RS09450 and ECOLC_RS09445. MetaNetX MNXR97530.
- Hydrogen [cytosol] + 2 H+ [cytosol] + Menaquinone 8 [cytosol] => 2 H+ [periplasm] + Menaquinol 8 [cytosol]. Hydrogenase (menaquinone8: 2 protons) (periplasm), encoded by (ECOLC_RS14105 and Deleted and ECOLC_RS14080) or (ECOLC_RS03720 and ECOLC_RS03715 and ECOLC_RS03710 and ECOLC_RS03705). Rhea 29052, 29051; MetaNetX MNXR100754.
- Menaquinol 8 + 2 O2 => 2 H+ + Menaquinone 8 + 2 Superoxide anion in the cytosol. Quinol monooxygenase (menaquinol 8), encoded by ECOLC_RS03550. Rhea 29186, 29184; MetaNetX MNXR103393.
- L-Lactate + Menaquinone 8 => Menaquinol 8 + Pyruvate in the cytosol. L-Lactate dehydrogenase (menaquinone) (EC 1.1.2.3), encoded by lldD or (ECOLC_RS17815 and ECOLC_RS17810 and ECOLC_RS17805). MetaNetX MNXR101275.
- 2 H+ [cytosol] + Menaquinol 8 [cytosol] + Nitrate [cytosol] => H2O [cytosol] + 2 H+ [periplasm] + Menaquinone 8 [cytosol] + Nitrite [cytosol]. Nitrate reductase (Menaquinol-8) (periplasm), encoded by (ECOLC_RS11735 and ECOLC_RS11730 and ECOLC_RS11725 and ECOLC_RS11720) or (ECOLC_RS12865 and ECOLC_RS12860 and ECOLC_RS12855 and ECOLC_RS12850). Rhea 29141, 29142; MetaNetX MNXR101988.
- H+ + Menaquinone 8 + NADH => Menaquinol 8 + NAD+ in the cytosol. NADH dehydrogenase (menaquinone-8 & 0 protons), encoded by ECOLC_RS13375. Rhea 29243, 29246; MetaNetX MNXR101863.
- H+ [periplasm] + Menaquinol 8 [cytosol] + Trimethylamine N-oxide [periplasm] => H2O [periplasm] + Menaquinone 8 [cytosol] + Trimethylamine [periplasm]. Trimethylamine N-oxide reductase (menaquinol 8) (periplasm), encoded by (ECOLC_RS13965 and ECOLC_RS13960) or (ECOLC_RS09450 and ECOLC_RS09445). MetaNetX MNXR104879.
- H+ + Menaquinone 8 + NADPH => Menaquinol 8 + NADP+ in the cytosol. NADPH Quinone Reductase (Menaquinone-8), encoded by ECOLC_RS03555. Rhea 29116, 29115; MetaNetX MNXR101892.
- H+ + Menaquinol 8 + Trimethylamine N-oxide => H2O + Menaquinone 8 + Trimethylamine in the cytosol. Trimethylamine N-oxide reductase (menaquinol 8), encoded by (ECOLC_RS14510 and ECOLC_RS14505 and ECOLC_RS14500) or (ECOLC_RS10970 and ECOLC_RS10965 and ECOLC_RS10960 and ECOLC_RS10955). Rhea 29281, 29282; MetaNetX MNXR104878.
- L-Lactate + Menaquinone 8 => Menaquinol 8 + Pyruvate in the cytosol. L-Lactate dehydrogenase (menaquinone) (EC 1.1.2.3), encoded by lldD. MetaNetX MNXR101275.
- 4 H+ [cytosol] + Menaquinone 8 [cytosol] + NADH [cytosol] => 3 H+ [periplasm] + Menaquinol 8 [cytosol] + NAD+ [cytosol]. NADH dehydrogenase (menaquinone-8 & 3 protons) (periplasm) (EC 1.6.5.3), encoded by ECOLC_RS07385 and ECOLC_RS07380 and ECOLC_RS07375 and ECOLC_RS07370 and ECOLC_RS07365 and ECOLC_RS07360 and ECOLC_RS07355 and ECOLC_RS07350 and ECOLC_RS07345 and ECOLC_RS07340 and ECOLC_RS07335 and ECOLC_RS07330 and ECOLC_RS07325. MetaNetX MNXR101865.
- 2-Demethylmenaquinol 8 + Dimethyl sulfoxide => 2-Demethylmenaquinone 8 + Dimethyl sulfide + H2O in the cytosol. Dimethyl sulfoxide reductase (Demethylmenaquinol 8), encoded by ECOLC_RS14510 and ECOLC_RS14505 and ECOLC_RS14500. Rhea 30589, 30587; MetaNetX MNXR97531.
- 2-Demethylmenaquinone 8 + Glycerol 3-phosphate => 2-Demethylmenaquinol 8 + Dihydroxyacetone phosphate in the cytosol. Glycerol-3-phosphate dehydrogenase (demethylmenaquinone-8) (EC 1.1.99.5), encoded by ECOLC_RS07550 and ECOLC_RS07545 and ECOLC_RS07540. MetaNetX MNXR99882.
- 2-Demethylmenaquinol 8 [cytosol] + Dimethyl sulfoxide [periplasm] => 2-Demethylmenaquinone 8 [cytosol] + Dimethyl sulfide [periplasm] + H2O [periplasm]. Dimethyl sulfoxide reductase (Demethylmenaquinol 8) (periplasm), encoded by ECOLC_RS09450 and ECOLC_RS09445. MetaNetX MNXR97532.
- 2-Demethylmenaquinone 8 [cytosol] + Hydrogen [cytosol] + 2 H+ [cytosol] => 2-Demethylmenaquinol 8 [cytosol] + 2 H+ [periplasm]. Hydrogenase (Demethylmenaquinone-8: 2 protons) (periplasm) (EC 1.18.99.1), encoded by (ECOLC_RS14105 and Deleted and ECOLC_RS14080) or (ECOLC_RS03720 and ECOLC_RS03715 and ECOLC_RS03710 and ECOLC_RS03705). MetaNetX MNXR100755.
- 2-Demethylmenaquinol 8 + H+ + Trimethylamine N-oxide => 2-Demethylmenaquinone 8 + H2O + Trimethylamine in the cytosol. Trimethylamine N-oxide reductase (demethylmenaquinol 8), encoded by ECOLC_RS14510 and ECOLC_RS14505 and ECOLC_RS14500. Rhea 30583, 30586; MetaNetX MNXR104880.
- 2-Demethylmenaquinone 8 + H+ + NADH => 2-Demethylmenaquinol 8 + NAD+ in the cytosol. NADH dehydrogenase (demethylmenaquinone-8 & 0 protons), encoded by ECOLC_RS13375. Rhea 30509, 30510; MetaNetX MNXR101876.
- 2-Demethylmenaquinol 8 [cytosol] + H+ [periplasm] + Trimethylamine N-oxide [periplasm] => 2-Demethylmenaquinone 8 [cytosol] + H2O [periplasm] + Trimethylamine [periplasm]. Trimethylamine N-oxide reductase (demethylmenaquinol 8) (periplasm), encoded by (ECOLC_RS13965 and ECOLC_RS13960) or (ECOLC_RS09450 and ECOLC_RS09445). MetaNetX MNXR104881.
- 2-Demethylmenaquinone 8 + H+ + NADPH => 2-Demethylmenaquinol 8 + NADP+ in the cytosol. NADPH Quinone Reductase (2-Demethylmenaquinone-8), encoded by ECOLC_RS03555. Rhea 30511, 30513; MetaNetX MNXR101893.
- 2-Demethylmenaquinone 8 [cytosol] + 4 H+ [cytosol] + NADH [cytosol] => 2-Demethylmenaquinol 8 [cytosol] + 3 H+ [periplasm] + NAD+ [cytosol]. NADH dehydrogenase (demethylmenaquinone-8 & 3 protons) (periplasm) (EC 1.6.5.3), encoded by ECOLC_RS07385 and ECOLC_RS07380 and ECOLC_RS07375 and ECOLC_RS07370 and ECOLC_RS07365 and ECOLC_RS07360 and ECOLC_RS07355 and ECOLC_RS07350 and ECOLC_RS07345 and ECOLC_RS07340 and ECOLC_RS07335 and ECOLC_RS07330 and ECOLC_RS07325. MetaNetX MNXR101866.

Genes: ECOLC_RS23000, ECOLC_RS22995, ECOLC_RS22990, atpC, ECOLC_RS23020, ECOLC_RS23015, ECOLC_RS23010, ECOLC_RS23005, ECOLC_RS22985, ECOLC_RS19410, ECOLC_RS19415, ECOLC_RS19420, ECOLC_RS17220, ECOLC_RS17215, ECOLC_RS17210, ECOLC_RS17205, ECOLC_RS14060, ECOLC_RS14055, ECOLC_RS15700, ECOLC_RS15695, ECOLC_RS14510, ECOLC_RS14505, ECOLC_RS14500, ECOLC_RS10970, ECOLC_RS10965, ECOLC_RS10960, ECOLC_RS10955, ECOLC_RS09450, ECOLC_RS09445, ECOLC_RS22230, ECOLC_RS22225, FdoG, FdnG, ECOLC_RS11685, ECOLC_RS11680, ECOLC_RS07550, ECOLC_RS07545, ECOLC_RS07540, ECOLC_RS01540, ECOLC_RS18985, ECOLC_RS15050, ECOLC_RS14105, Deleted, ECOLC_RS14080, ECOLC_RS03720, ECOLC_RS03715, ECOLC_RS03710, ECOLC_RS03705, ECOLC_RS05295, ECOLC_RS05290, hycE, hycD, ECOLC_RS05275, ECOLC_RS05270, lldD, ECOLC_RS17815, ECOLC_RS17810, ECOLC_RS17805, ECOLC_RS08110, ECOLC_RS13375, ECOLC_RS07385, ECOLC_RS07380, ECOLC_RS07375, ECOLC_RS07370, ECOLC_RS07365, ECOLC_RS07360, ECOLC_RS07355, ECOLC_RS07350, ECOLC_RS07345, ECOLC_RS07340, ECOLC_RS07335, ECOLC_RS07330, ECOLC_RS07325, ECOLC_RS03555, ECOLC_RS21840, ECOLC_RS10890, ECOLC_RS10885, ECOLC_RS01840, ECOLC_RS01835, ECOLC_RS14640, ECOLC_RS06320, ECOLC_RS03550, ECOLC_RS11735, ECOLC_RS11730, ECOLC_RS11725, ECOLC_RS11720, ECOLC_RS12865, ECOLC_RS12860, ECOLC_RS12855, ECOLC_RS12850, ECOLC_RS13965, ECOLC_RS13960, sdhC, ECOLC_RS15760, ECOLC_RS15755, sdhB, ECOLC_RS22790, ECOLC_RS14540, ECOLC_RS05880

Subsystem: Oxidative Phosphorylation